EGFLAM
Organism: Homo sapiens
Identifier: Q63HQ2
Protein name: Pikachurin

Regulation collected from pathway and interaction resources:
AR (Androgen receptor) regulates transcription of EGFLAM [HTRIdb; PMID 20610535]

Intercellular roles and location: ecm, extracellular, intracellular, secreted